HYOU1
Type: protein
Organism: Homo sapiens
Identifier: Q9Y4L1
Protein name: Hypoxia up-regulated protein 1

Curated causal relations that act on it:
ATF6 (Cyclic AMP-dependent transcription factor ATF-6 alpha) increases the expression of HYOU1 by transcriptional regulation (indirect).
  Evidence (PMID 20861013; Homo sapiens, gastric cell line): We recently found that in cultured gastric cells, expression of endoplasmic reticulum (ER) chaperones (such as 150-kDa oxygen-regulated protein (ORP150) and glucose-regulated protein 78 (GRP78)) is induced by NSAIDs and confers protection against NSAID-induced apoptosis, which is important in the development of NSAID-induced gastric lesions. In this study we have found that co-culture of gastric cells with H. pylori suppresses the expression of ER chaperones. This suppression was regulated at the level of transcription and accompanied by a reduction in the level of activating transcription factor 6 (ATF6), one of the transcription factors for ER chaperone genes.

SIRT1 (NAD-dependent protein deacetylase sirtuin-1) increases the expression of HYOU1 by transcriptional regulation (indirect).
  Evidence (PMID 22564731; Homo sapiens, Hep-G2 cell): Our results indicate a novel mechanism by which SIRT1 regulates ER stress by overexpression of ORP150, and suggest that SIRT1 ameliorates palmitate-induced insulin resistance in HepG2 cells via regulation of ER stress.